Enzyme: 23S rRNA (guanine745-N1)-methyltransferase
EC 2.1.1.187
Class: Transferases > Transferring one-carbon groups > Methyltransferases
Systematic name: S-adenosyl-L-methionine:23S rRNA (guanine745-N1)-methyltransferase
Also called: Rlma(I); Rlma1; 23S rRNA m1G745 methyltransferase; YebH; RlmAI methyltransferase; ribosomal RNA(m1G)-methylase (ambiguous); rRNA(m1G)methylase (ambiguous); RrmA (ambiguous); 23S rRNA:m1G745 methyltransferase

Reaction:
* S-adenosyl-L-methionine + guanine745 in 23S rRNA = S-adenosyl-L-homocysteine + N1-methylguanine745 in 23S rRNA

Reactions in KEGG:
* S-Adenosyl-L-methionine + rRNA <=> S-Adenosyl-L-homocysteine + rRNA containing N1-methylguanine (R07233)

Substrates:
* S-adenosyl-L-methionine; guanine745 in 23S rRNA

Products:
* S-adenosyl-L-homocysteine; N1-methylguanine745 in 23S rRNA

Comment:
* The enzyme specifically methylates guanine745 at N1 in 23S rRNA.

Orthologs:
* 23S rRNA (guanine745-N1)-methyltransferase (rlmA1, K00563): E. coli rlmA

History:
* EC 2.1.1.187 created 1976 as EC 2.1.1.51, part transferred 2010 to EC 2.1.1.187

References:
* Liu M et al. Methylation of 23S rRNA nucleotide G745 is a secondary function of the RlmAI methyltransferase. RNA 10:1713-20 (2004) PMID:15388872
* Gustafsson C and Persson BC. Identification of the rrmA gene encoding the 23S rRNA m1G745 methyltransferase in Escherichia coli and characterization of an m1G745-deficient mutant. J Bacteriol 180:359-65 (1998) PMID:9440525
* Das K et al. Crystal structure of RlmAI: implications for understanding the 23S rRNA G745/G748-methylation at the macrolide antibiotic-binding site. Proc Natl Acad Sci U S A 101:4041-6 (2004) PMID:14999102
* Hansen LH et al. Recognition of nucleotide G745 in 23 S ribosomal RNA by the rrmA methyltransferase. J Mol Biol 310:1001-10 (2001) PMID:11501991
* Liu M and Douthwaite S. Methylation at nucleotide G745 or G748 in 23S rRNA distinguishes Gram-negative from Gram-positive bacteria. Mol Microbiol 44:195-204 (2002) PMID:11967079
